NAD(P)H-hydrate epimerase
Rhea reaction RHEA:32215

Enzyme classification: EC 5.1.99.6, NAD(P)H-hydrate epimerase
Equation: (6R)-NADHX = (6S)-NADHX
Left side:
- (6R)-NADHX [(R)-NADHX(2−)]: CHEBI:64075; formula C21H29N7O15P2, charge -2; SMILES NC(=O)C1=CN([C@@H]2O[C@H](COP(=O)([O-])OP(=O)([O-])OC[C@H]3O[C@@H](n4cnc5c(N)ncnc54)[C@H](O)[C@@H]3O)[C@@H](O)[C@H]2O)[C@H](O)CC1
Right side:
- (6S)-NADHX [(S)-NADHX(2−)]: CHEBI:64074; formula C21H29N7O15P2, charge -2; SMILES NC(=O)C1=CN([C@@H]2O[C@H](COP(=O)([O-])OP(=O)([O-])OC[C@H]3O[C@@H](n4cnc5c(N)ncnc54)[C@H](O)[C@@H]3O)[C@@H](O)[C@H]2O)[C@@H](O)CC1
Reaction SMILES (left to right): NC(=O)C1=CN([C@@H]2O[C@H](COP(=O)([O-])OP(=O)([O-])OC[C@H]3O[C@@H](N4C=NC5=C4N=CN=C5N)[C@H](O)[C@@H]3O)[C@@H](O)[C@H]2O)[C@H](O)CC1>>NC(=O)C1=CN([C@@H]2O[C@H](COP(=O)([O-])OP(=O)([O-])OC[C@H]3O[C@@H](N4C=NC5=C4N=CN=C5N)[C@H](O)[C@@H]3O)[C@@H](O)[C@H]2O)[C@@H](O)CC1
Status: approved, chemically balanced.
Gene Ontology function: GO:0052856 NAD(P)HX epimerase activity
Cross-references: Reactome R-HSA-6806966.4; EcoCyc RXN-12752; MetaCyc RXN-12752; KEGG R10280

Enzymes curated in Swiss-Prot (125 proteins, 125 organisms):
- Escherichia coli (strain K12): nnr, Bifunctional NAD(P)H-hydrate repair enzyme Nnr (P31806; experimental; PMID:21994945)
- Homo sapiens (Human): NAXE, NAD(P)H-hydrate epimerase (Q8NCW5; experimental; PMID:27616477)
- Mus musculus (Mouse): Naxe, NAD(P)H-hydrate epimerase (Q8K4Z3; experimental; PMID:21994945)
- Saccharomyces cerevisiae (strain ATCC 204508 / S288c) (Baker's yeast): NNR1, NAD(P)H-hydrate epimerase (P40165; experimental; PMID:21994945)
- Achromobacter xylosoxidans (strain A8): nnrE, NAD(P)H-hydrate epimerase (E3HVU4; by sequence model)
- Aedes aegypti (Yellowfever mosquito) (Culex aegypti): AAEL002874, NAD(P)H-hydrate epimerase (Q17GW6)
- Ajellomyces capsulatus (strain G186AR / H82 / ATCC MYA-2454 / RMSCC 2432) (Darling's disease fungus) (Histoplasma capsulatum): HCBG_04707, NAD(P)H-hydrate epimerase (C0NNH7)
- Anaerococcus prevotii (strain ATCC 9321 / DSM 20548 / JCM 6508 / NCTC 11806 / PC1) (Peptostreptococcus prevotii) (Peptococcus prevotii): nnrE, NAD(P)H-hydrate epimerase (C7RGH4; by sequence model)
- Anopheles darlingi (Mosquito): AND_001150, NAD(P)H-hydrate epimerase (E3XA68)
- Anopheles gambiae (African malaria mosquito): AGAP003324, NAD(P)H-hydrate epimerase (Q7Q0G5)
- Aquifex aeolicus (strain VF5): nnr, Bifunctional NAD(P)H-hydrate repair enzyme Nnr (O67377)
- Arabidopsis thaliana (Mouse-ear cress): PPOX1, Pyridoxine/pyridoxamine 5'-phosphate oxidase 1, chloroplastic (Q9LTX3; curator inference)
- Archaeoglobus fulgidus (strain ATCC 49558 / DSM 4304 / JCM 9628 / NBRC 100126 / VC-16): nnr, Bifunctional NAD(P)H-hydrate repair enzyme Nnr (O29407)
- Aspergillus fumigatus (strain ATCC MYA-4609 / CBS 101355 / FGSC A1100 / Af293) (Neosartorya fumigata): AFUA_5G08360, NAD(P)H-hydrate epimerase (Q4WUG4)
- Bordetella bronchiseptica (strain ATCC BAA-588 / NCTC 13252 / RB50) (Alcaligenes bronchisepticus): nnrE, NAD(P)H-hydrate epimerase (Q7WGX4; by sequence model)
- Bordetella parapertussis (strain 12822 / ATCC BAA-587 / NCTC 13253): nnrE, NAD(P)H-hydrate epimerase (Q7W9T3; by sequence model)
- Bordetella pertussis (strain CS): nnrE, NAD(P)H-hydrate epimerase (F4LHM0; by sequence model)
- Bordetella pertussis (strain Tohama I / ATCC BAA-589 / NCTC 13251): nnrE, NAD(P)H-hydrate epimerase (Q7VVH8; by sequence model)
- Bordetella petrii (strain ATCC BAA-461 / DSM 12804 / CCUG 43448 / CIP 107267 / Se-1111R): nnrE, NAD(P)H-hydrate epimerase (A9IJP4; by sequence model)
- Bos taurus (Bovine): NAXE, NAD(P)H-hydrate epimerase (Q6QRN6; by similarity)
- Branchiostoma floridae (Florida lancelet) (Amphioxus): BRAFLDRAFT_104103, NAD(P)H-hydrate epimerase (C3YDS7)
- Caenorhabditis briggsae: CBG07973, NAD(P)H-hydrate epimerase (A8X5H6)
- Caenorhabditis elegans: Y18D10A.3, NAD(P)H-hydrate epimerase (Q9XW15)
- Candida albicans (strain SC5314 / ATCC MYA-2876) (Yeast): CAALFM_C102220CA, NAD(P)H-hydrate epimerase (Q59VX9)
- Candida albicans (strain WO-1) (Yeast): CAWG_01161, NAD(P)H-hydrate epimerase (C4YF50)
- Canis lupus familiaris (Dog) (Canis familiaris): NAXE, NAD(P)H-hydrate epimerase (E2QRY6; by similarity)
- Cenarchaeum symbiosum (strain A): nnrE, NAD(P)H-hydrate epimerase (A0RY06; by sequence model)
- Cereibacter sphaeroides (strain KD131 / KCTC 12085) (Rhodobacter sphaeroides): nnrE, NAD(P)H-hydrate epimerase (B9KJP6; by sequence model)
- Clavibacter michiganensis subsp. michiganensis (strain NCPPB 382): nnrE, NAD(P)H-hydrate epimerase (A5CSB9; by sequence model)
- Clavibacter sepedonicus (Clavibacter michiganensis subsp. sepedonicus): nnrE, NAD(P)H-hydrate epimerase (B0RHY9; by sequence model)
- Corynebacterium glutamicum (strain ATCC 13032 / DSM 20300 / JCM 1318 / BCRC 11384 / CCUG 27702 / LMG 3730 / NBRC 12168 / NCIMB 10025 / NRRL B-2784 / 534): nnr, Bifunctional NAD(P)H-hydrate repair enzyme Nnr (Q8NSS3)
- Coxiella burnetii (strain RSA 493 / Nine Mile phase I): nnr, Bifunctional NAD(P)H-hydrate repair enzyme Nnr (Q83CM5)
- Cryptococcus deneoformans (strain JEC21 / ATCC MYA-565) (Cryptococcus neoformans var. neoformans serotype D): CND00610, NAD(P)H-hydrate epimerase (Q5KJ55)
- Danio rerio (Zebrafish) (Brachydanio rerio): naxe, NAD(P)H-hydrate epimerase (Q6DHK1; by similarity)
- Daphnia pulex (Water flea): DAPPUDRAFT_327994, NAD(P)H-hydrate epimerase (E9HCD7)
- Dehalogenimonas lykanthroporepellens (strain ATCC BAA-1523 / JCM 15061 / BL-DC-9): nnrE, NAD(P)H-hydrate epimerase (D8K3Q1; by sequence model)
- Dictyoglomus turgidum (strain DSM 6724 / Z-1310): nnr, Bifunctional NAD(P)H-hydrate repair enzyme Nnr (B8E2P6)
- Dictyostelium discoideum (Social amoeba): DDB_G0269890, NAD(P)H-hydrate epimerase (Q55CV0)
- Drosophila ananassae (Fruit fly): GF19489, NAD(P)H-hydrate epimerase (B3N0Q8)
- Drosophila erecta (Fruit fly): GG18945, NAD(P)H-hydrate epimerase (B3NW64)
- Drosophila grimshawi (Hawaiian fruit fly) (Idiomyia grimshawi): GH12525, NAD(P)H-hydrate epimerase (B4JJQ3)
- Drosophila melanogaster (Fruit fly): Naxe, NAD(P)H-hydrate epimerase (Q9W2Y3)
- Drosophila mojavensis (Fruit fly): GI11178, NAD(P)H-hydrate epimerase (B4L8C7)
- Drosophila persimilis (Fruit fly): GL16587, NAD(P)H-hydrate epimerase (B4GWP5)
- Drosophila pseudoobscura pseudoobscura (Fruit fly): GA15549, NAD(P)H-hydrate epimerase (Q29FV5)
- Drosophila sechellia (Fruit fly): GM11335, NAD(P)H-hydrate epimerase (B4IDM2)
- Drosophila virilis (Fruit fly): GJ19543, NAD(P)H-hydrate epimerase (B4M2R8)
- Drosophila willistoni (Fruit fly): GK25285, NAD(P)H-hydrate epimerase (B4NEH6)
- Drosophila yakuba (Fruit fly): GE15417, NAD(P)H-hydrate epimerase (B4PXF5)
- Elusimicrobium minutum (strain Pei191): nnrE, NAD(P)H-hydrate epimerase (B2KES3; by sequence model)
- Entamoeba histolytica (strain ATCC 30459 / HM-1:IMSS / ABRM): EHI_136490, NAD(P)H-hydrate epimerase (C4M2B8)
- Finegoldia magna (strain ATCC 29328 / DSM 20472 / WAL 2508) (Peptostreptococcus magnus): nnrE, NAD(P)H-hydrate epimerase (B0RZQ3; by sequence model)
- Fusarium vanettenii (strain ATCC MYA-4622 / CBS 123669 / FGSC 9596 / NRRL 45880 / 77-13-4) (Fusarium solani subsp. pisi): NECHADRAFT_32190, NAD(P)H-hydrate epimerase (C7Z508)
- Giardia intestinalis (strain ATCC 50803 / WB clone C6) (Giardia lamblia): GL50803_17366, NAD(P)H-hydrate epimerase (A8BQZ5)
- Gloeobacter violaceus (strain ATCC 29082 / PCC 7421): nnr, Bifunctional NAD(P)H-hydrate repair enzyme Nnr (Q7NIE6)
- Helicobacter pylori (strain ATCC 700392 / 26695) (Campylobacter pylori): nnr, Bifunctional NAD(P)H-hydrate repair enzyme Nnr (P56176)
- Helicobacter pylori (strain J99 / ATCC 700824) (Campylobacter pylori J99): nnr, Bifunctional NAD(P)H-hydrate repair enzyme Nnr (Q9ZJM4)
- Hyperthermus butylicus (strain DSM 5456 / JCM 9403 / PLM1-5): nnr, Bifunctional NAD(P)H-hydrate repair enzyme Nnr (A2BLC0)
- Isosphaera pallida (strain ATCC 43644 / DSM 9630 / IS1B): nnrE, NAD(P)H-hydrate epimerase (E8R1E4; by sequence model)
- Ixodes scapularis (Black-legged tick) (Deer tick): ISCW022186, NAD(P)H-hydrate epimerase (B7QDG3)
- Korarchaeum cryptofilum (strain OPF8): nnr, Bifunctional NAD(P)H-hydrate repair enzyme Nnr (B1L3W1)
- Legionella pneumophila (strain Corby): nnrE, NAD(P)H-hydrate epimerase (A5IHZ5; by sequence model)
- Legionella pneumophila (strain Paris): nnrE, NAD(P)H-hydrate epimerase (Q5X170; by sequence model)
- Legionella pneumophila serogroup 1 (strain 2300/99 Alcoy): nnrE, NAD(P)H-hydrate epimerase (D5TAM8; by sequence model)
- Legionella pneumophila subsp. pneumophila (strain Philadelphia 1 / ATCC 33152 / DSM 7513): nnrE, NAD(P)H-hydrate epimerase (Q5ZRQ9; by sequence model)
- Leishmania braziliensis: LBRM_14_1360, Bifunctional NAD(P)H-hydrate repair enzyme (A4H7T9)
- Leishmania infantum: LINJ_14_1270, Bifunctional NAD(P)H-hydrate repair enzyme (A4HW65)
- Leishmania major: LMJF_14_1190, Bifunctional NAD(P)H-hydrate repair enzyme (Q4QFL5)
- Lentilactobacillus buchneri (strain NRRL B-30929) (Lactobacillus buchneri): nnrE, NAD(P)H-hydrate epimerase (F4FTW6; by sequence model)
- Leuconostoc citreum (strain KM20): nnrE, NAD(P)H-hydrate epimerase (B1MW95; by sequence model)
- Leuconostoc gasicomitatum (strain DSM 15947 / CCUG 46042 / CECT 5767 / JCM 12535 / LMG 18811 / NBRC 113245 / TB1-10) (Leuconostoc gelidum subsp. gasicomitatum): nnrE, NAD(P)H-hydrate epimerase (D8MHV4; by sequence model)
- Leuconostoc kimchii (strain IMSNU 11154 / KCTC 2386 / IH25): nnrE, NAD(P)H-hydrate epimerase (D5T3F2; by sequence model)
- Leuconostoc mesenteroides subsp. mesenteroides (strain ATCC 8293 / DSM 20343 / BCRC 11652 / CCM 1803 / JCM 6124 / NCDO 523 / NBRC 100496 / NCIMB 8023 / NCTC 12954 / NRRL B-1118 / 37Y): nnrE, NAD(P)H-hydrate epimerase (Q03UV9; by sequence model)
- Leuconostoc sp. (strain C2): nnrE, NAD(P)H-hydrate epimerase (F8HWV7; by sequence model)
- Levilactobacillus brevis (strain ATCC 367 / BCRC 12310 / CIP 105137 / JCM 1170 / LMG 11437 / NCIMB 947 / NCTC 947) (Lactobacillus brevis): nnrE, NAD(P)H-hydrate epimerase (Q03NP0; by sequence model)
- Limosilactobacillus fermentum (strain NBRC 3956 / LMG 18251) (Lactobacillus fermentum): nnrE, NAD(P)H-hydrate epimerase (B2GER9; by sequence model)
- Limosilactobacillus reuteri (strain ATCC 55730 / SD2112) (Lactobacillus reuteri): nnrE, NAD(P)H-hydrate epimerase (F8DQP1; by sequence model)
- Limosilactobacillus reuteri (strain DSM 20016) (Lactobacillus reuteri): nnrE, NAD(P)H-hydrate epimerase (A5VML0; by sequence model)
- Limosilactobacillus reuteri subsp. reuteri (strain JCM 1112) (Lactobacillus reuteri): nnrE, NAD(P)H-hydrate epimerase (B2G9W3; by sequence model)
- Methanocaldococcus jannaschii (strain ATCC 43067 / DSM 2661 / JAL-1 / JCM 10045 / NBRC 100440) (Methanococcus jannaschii): nnr, Bifunctional NAD(P)H-hydrate repair enzyme Nnr (Q58981)
- Methanopyrus kandleri (strain AV19 / DSM 6324 / JCM 9639 / NBRC 100938): nnr, Bifunctional NAD(P)H-hydrate repair enzyme Nnr (Q8TX67)
- Methanospirillum hungatei JF-1 (strain ATCC 27890 / DSM 864 / NBRC 100397 / JF-1): nnr, Bifunctional NAD(P)H-hydrate repair enzyme Nnr (Q2FT57)
- Methanothermobacter thermautotrophicus (strain ATCC 29096 / DSM 1053 / JCM 10044 / NBRC 100330 / Delta H) (Methanobacterium thermoautotrophicum): nnr, Bifunctional NAD(P)H-hydrate repair enzyme Nnr (O27324)
- Microbacterium testaceum (strain StLB037): nnrE, NAD(P)H-hydrate epimerase (E8N877; by sequence model)
- Monodelphis domestica (Gray short-tailed opossum): NAXE, NAD(P)H-hydrate epimerase (F7FIH8; by similarity)
- Moorella thermoacetica (strain ATCC 39073 / JCM 9320): nnr, Bifunctional NAD(P)H-hydrate repair enzyme Nnr (Q2RGI2)
- Mycobacterium leprae (strain TN): nnr, Bifunctional NAD(P)H-hydrate repair enzyme Nnr (P37391)
- Mycobacterium tuberculosis (strain ATCC 25618 / H37Rv): nnr, Bifunctional NAD(P)H-hydrate repair enzyme Nnr (P9WF11)
- Mycobacterium tuberculosis (strain CDC 1551 / Oshkosh): nnr, Bifunctional NAD(P)H-hydrate repair enzyme Nnr (P9WF10)
- Mycosarcoma maydis (Corn smut fungus) (Ustilago maydis): UMAG_10306, NAD(P)H-hydrate epimerase (Q4PB52)
- Nematostella vectensis (Starlet sea anemone): v1g228490, NAD(P)H-hydrate epimerase (A7RPT4)
- Neurospora crassa (strain ATCC 24698 / 74-OR23-1A / CBS 708.71 / DSM 1257 / FGSC 987): NCU08070, NAD(P)H-hydrate epimerase (Q7SGL3)
- Nitrosopumilus maritimus (strain SCM1): nnrE, NAD(P)H-hydrate epimerase (A9A432; by sequence model)
- Oenococcus oeni (strain ATCC BAA-331 / PSU-1): nnrE, NAD(P)H-hydrate epimerase (Q04HC3; by sequence model)
- Paramecium tetraurelia: GSPATT00023156001, NAD(P)H-hydrate epimerase (A0E3W6)
- Parastagonospora nodorum (strain SN15 / ATCC MYA-4574 / FGSC 10173) (Glume blotch fungus) (Phaeosphaeria nodorum): SNOG_02843, NAD(P)H-hydrate epimerase (Q0UZH1)
- Pediculus humanus subsp. corporis (Body louse): PHUM009640, NAD(P)H-hydrate epimerase (E0V9D8)
- Pirellula staleyi (strain ATCC 27377 / DSM 6068 / ICPB 4128) (Pirella staleyi): nnrE, NAD(P)H-hydrate epimerase (D2QYP6; by sequence model)
- Planctopirus limnophila (strain ATCC 43296 / DSM 3776 / IFAM 1008 / Mu 290) (Planctomyces limnophilus): nnrE, NAD(P)H-hydrate epimerase (D5SRZ4; by sequence model)
- Plasmodium falciparum (isolate 3D7): PF14_0570, NAD(P)H-hydrate epimerase (Q8IKN4; by sequence model)
- Plasmodium knowlesi (strain H): PKH_124640, NAD(P)H-hydrate epimerase (B3L9G8)
- Plasmodium vivax (strain Salvador I): PVX_117475, NAD(P)H-hydrate epimerase (A5K3F9)
- Puccinia graminis f. sp. tritici (strain CRL 75-36-700-3 / race SCCL) (Black stem rust fungus): PGTG_08653, NAD(P)H-hydrate epimerase (E3KGP2)
- Pyrobaculum aerophilum (strain ATCC 51768 / DSM 7523 / JCM 9630 / CIP 104966 / NBRC 100827 / IM2): nnr, Bifunctional NAD(P)H-hydrate repair enzyme Nnr (Q8ZV04)
- Rattus norvegicus (Rat): Naxe, NAD(P)H-hydrate epimerase (B0BNM1; by similarity)
- Rhodobacter capsulatus (strain ATCC BAA-309 / NBRC 16581 / SB1003): nnrE, NAD(P)H-hydrate epimerase (D5ATX8; by sequence model)
- Rhodopirellula baltica (strain DSM 10527 / NCIMB 13988 / SH1): nnrE, NAD(P)H-hydrate epimerase (Q7ULX4; by sequence model)
- Roseobacter litoralis (strain ATCC 49566 / DSM 6996 / JCM 21268 / NBRC 15278 / OCh 149): nnrE, NAD(P)H-hydrate epimerase (F7ZKE9; by sequence model)
- Rubinisphaera brasiliensis (strain ATCC 49424 / DSM 5305 / JCM 21570 / IAM 15109 / NBRC 103401 / IFAM 1448) (Planctomyces brasiliensis): nnrE, NAD(P)H-hydrate epimerase (F0SLK8; by sequence model)
- Salinibacter ruber (strain DSM 13855 / M31): nnr, Bifunctional NAD(P)H-hydrate repair enzyme Nnr (Q2S580)
- Schizosaccharomyces pombe (strain 972 / ATCC 24843) (Fission yeast): mug182, NAD(P)H-hydrate epimerase (O13725)
- Sclerotinia sclerotiorum (strain ATCC 18683 / 1980 / Ss-1) (White mold) (Whetzelinia sclerotiorum): SS1G_11419, NAD(P)H-hydrate epimerase (A7F1E9)
- Sus scrofa (Pig): NAXE, NAD(P)H-hydrate epimerase (Q0PIT9; by similarity)
- Synechocystis sp. (strain ATCC 27184 / PCC 6803 / Kazusa): nnr, Bifunctional NAD(P)H-hydrate repair enzyme Nnr (P74217)
- Thalassiosira pseudonana (Marine diatom) (Cyclotella nana): THAPSDRAFT_30178, NAD(P)H-hydrate epimerase (B8LCD8)
- Thermanaerovibrio acidaminovorans (strain ATCC 49978 / DSM 6589 / Su883) (Selenomonas acidaminovorans): nnr, Bifunctional NAD(P)H-hydrate repair enzyme Nnr (D1BAA5)
- Thermodesulfovibrio yellowstonii (strain ATCC 51303 / DSM 11347 / YP87): nnr, Bifunctional NAD(P)H-hydrate repair enzyme Nnr (B5YIM0)
- Thermofilum pendens (strain DSM 2475 / Hrk 5): nnr, Bifunctional NAD(P)H-hydrate repair enzyme Nnr (A1S0R2)
- Thermosynechococcus vestitus (strain NIES-2133 / IAM M-273 / BP-1): nnr, Bifunctional NAD(P)H-hydrate repair enzyme Nnr (Q8DGC3)
- Thermotoga maritima (strain ATCC 43589 / DSM 3109 / JCM 10099 / NBRC 100826 / MSB8): nnr, Bifunctional NAD(P)H-hydrate repair enzyme Nnr (Q9X024)
- Truepera radiovictrix (strain DSM 17093 / CIP 108686 / LMG 22925 / RQ-24): nnrE, NAD(P)H-hydrate epimerase (D7CWZ0; by sequence model)
- Vibrio cholerae serotype O1 (strain ATCC 39315 / El Tor Inaba N16961): nnr, Bifunctional NAD(P)H-hydrate repair enzyme Nnr (Q9KMX5)
- Weissella koreensis (strain KACC 15510): nnrE, NAD(P)H-hydrate epimerase (F8I1D0; by sequence model)
- Xenopus tropicalis (Western clawed frog) (Silurana tropicalis): naxe, NAD(P)H-hydrate epimerase (F7DL67; by similarity)
- Yarrowia lipolytica (strain CLIB 122 / E 150) (Yeast) (Candida lipolytica): YALI0B23122g, NAD(P)H-hydrate epimerase (Q6CDL0)

Literature: PMID:21994945
